Pathway figure: Phenylpropanoid biosynthesis and fatty acid metabolism pathways in response to salt stress
Paper: Transcriptome and Metabolome Analyses of the Salt Stress Response Mechanism in Lonicera caerulea. Dandan Zang, et al. Biology (Basel). 2025 Jun;14(6). PMC12189683, F7

Caption: Schematic diagram of phenylpropanoid biosynthesis and fatty acid metabolism pathways in response to salt stress. The heatmap shows the analysis of differences in metabolite concentrations. In the heatmap, red indicates up-regulated metabolites, blue indicates down-regulated metabolites, and white indicates metabolites with no significant differences. (A) The fatty acid metabolism pathway begins with phosphatidylcholine, which is converted into Linolenic acid through the action of PL2G/SPLA2 enzymes. Linolenic acid is then further processed via LOX2S and 13 (S)-HpOTrE to produce 12-Oxo-dodecenoic acid. This compound is a key intermediate in the biosynthesis of various secondary metabolites. (B) Phenylpropanoids are synthesized from phenylpropanoid biosynthesis through the action of COMT/HCT/CCOAmT enzymes, leading to the formation of monolignols. These monolignols are then converted into coumarins via CCR/CAD/4CL enzymes, which are essential for the production of esculin, a significant secondary metabolite in this pathway. The first column of the matrix represents the differences in metabolite concentrations between control and 12 h. The second column of the matrix represents the differences in metabolite concentrations between control and 24 h. The third column of the matrix represents the differences in metabolite concentrations between control and 48 h
